3,3',4,5'-tetrahydroxystilbene
Canis lupus familiaris, Comparative Toxicogenomics Database, MeSH C041525

Interactions in context:
- [Cannabidiol co-treated with Luteolin co-treated with 3,3',4,5'-tetrahydroxystilbene] inhibits the reaction [[IL4 protein co-treated with IL13 protein co-treated with IL31 protein] results in increased expression of CCL17 mRNA] (PMID 33763461)
- [Cannabidiol co-treated with Luteolin co-treated with 3,3',4,5'-tetrahydroxystilbene] results in increased methylation of CCL17 promoter (PMID 33763461)
- [Cannabidiol co-treated with Luteolin co-treated with 3,3',4,5'-tetrahydroxystilbene] inhibits the reaction [[IL4 protein co-treated with IL13 protein co-treated with IL31 protein] results in increased expression of CCL2 mRNA] (PMID 33763461)
- [Cannabidiol co-treated with Luteolin co-treated with 3,3',4,5'-tetrahydroxystilbene] results in increased methylation of CCL2 promoter (PMID 33763461)
- [Cannabidiol co-treated with Luteolin co-treated with 3,3',4,5'-tetrahydroxystilbene] inhibits the reaction [[IL4 protein co-treated with IL13 protein co-treated with IL31 protein] results in increased expression of IL31RA mRNA] (PMID 33763461)
- [Cannabidiol co-treated with Luteolin co-treated with 3,3',4,5'-tetrahydroxystilbene] inhibits the reaction [[IL4 protein co-treated with IL13 protein co-treated with IL31 protein] results in increased expression of TSLP mRNA] (PMID 33763461)
- [Cannabidiol co-treated with Luteolin co-treated with 3,3',4,5'-tetrahydroxystilbene] results in increased methylation of IL31RA promoter (PMID 33763461)
- [Cannabidiol co-treated with Luteolin co-treated with 3,3',4,5'-tetrahydroxystilbene] results in increased methylation of TSLP promoter (PMID 33763461)
